Regulated operon: moaB
Organism: Bacillus subtilis 168
Source: DBTBS 4.1

Genes
Genes Synonyms Direction Genome position Function COG ID
moaB
- 3014514..3015026 COG0521H

Operon evidence: Genome analysis
Reference: Lapidus A, et al. (1997), Genbank AF008220

Promoters

No Data

Terminator

Terminator sequence Absolute position Position from stop codon Free energy [kcal/mol] Downstream of
TGAAACTTCACCTGAAATTTAGGTGAAGTTTTTTTTATAAAAG
     >>>>>>>>>>   <<<<<<<<<<
3014472..3014494
20..42
-14.3
moaB
